Reactions and enzymes of one metabolic pathway
-  (EC 2.5.1): Histidyltryptophyldiketopiperazine + Dimethylallyl diphosphate <=> Roquefortine D + Diphosphate
   note: natural substrates
   ids: MetaCyc RXN-16126
-  (EC 2.5.1): Dehydrohistidyltryptophyldiketopiperazine + Dimethylallyl diphosphate <=> Roquefortine C + Diphosphate
   note: natural substrates
   ids: MetaCyc RXN-16127
-  (EC 6.3.2): L-tryptophan + L-histidine + ATP = histidyltryptophyldiketopiperazine + AMP + diphosphate + H+
   note: natural substrates
   ids: MetaCyc RXN-16124
-  (EC 1.14.19): histidyltryptophyldiketopiperazine + reduced [NADPH-hemoprotein reductase] + dioxygen = dehydrohistidyltryptophyldiketopiperazine + oxidized [NADPH-hemoprotein reductase] + H2O
   note: natural substrates, generic, protein
   ids: MetaCyc RXN-16125
-  (EC 1.14.19): roquefortine D + reduced [NADPH-hemoprotein reductase] + dioxygen = roquefortine C + oxidized [NADPH-hemoprotein reductase] + H2O
   note: natural substrates, generic, protein
   ids: MetaCyc RXN-16128
Gene names in square brackets are Swiss-Prot proteins with that EC number.

Pathway: roquefortine C biosynthesis (MetaCyc pathway; reactions matched in BKMS-react)